# (E)-4-Hydroxyphenylacetaldehyde oxime <=> (Z)-4-Hydroxyphenylacetaldehyde oxime
KEGG reaction R11442

Equation:
(E)-4-Hydroxyphenylacetaldehyde oxime <=> (Z)-4-Hydroxyphenylacetaldehyde oxime

Compounds:
(E)-4-Hydroxyphenylacetaldoxime (C04350, C8H9NO2)
(Z)-4-Hydroxyphenylacetaldoxime (C04353, C8H9NO2)

Substrate-product pairs:
(E)-4-Hydroxyphenylacetaldoxime / (Z)-4-Hydroxyphenylacetaldoxime (RC01159)

Enzymes:
4-hydroxyphenylacetaldehyde oxime monooxygenase (EC 1.14.14.37)

Orthologs:
4-hydroxyphenylacetaldehyde oxime monooxygenase (CYP71E1, K13029)

Comment:
the first step of three-step reaction (see R05728, R11442+R04306+R02708)

Cross-references:
RHEA: 50727

References:
Bak S et al. Cloning of three A-type cytochromes P450, CYP71E1, CYP98, and CYP99 from Sorghum bicolor (L.) Moench by a PCR approach and identification by expression in Escherichia coli of CYP71E1 as a multifunctional cytochrome P450 in the biosynthesis of the cyanogenic glucoside dhurrin. Plant Mol Biol 36:393-405 (1998) PMID:9484480
